Erp29 (MGI:MGI:1914647)
Organism: Mus musculus
Type: Gene Ontology causal activity model

Other statements:
- Erp29 (located in cell surface (part of platelet)) [PMID 19995400]
- Erp29 (located in cell surface) [GO_REF:0000008]
- Erp29 (located in endoplasmic reticulum) [PMID 9037184]